Pathway figure: Transcriptome profiling and co-expression network analysis of lncRNAs and mRNAs in colorectal cancer by RNA sequencing
Paper: Transcriptome profiling and co-expression network analysis of lncRNAs and mRNAs in colorectal cancer by RNA sequencing. Mingjie Li, et al. BMC Cancer. 2022;22:780. PMC9288709, F5
Possible Homo sapiens genes, matched automatically to the figure's text: CASC15, BCR, CD19, SYK, GRB2, RAC1, PTEN, PDK1, CD37, TSC1, TSC2, BAD, MDM2, MYC, RBL2, MEI1, EIF4E

Caption: Mapping analysis for PI3K-Akt signaling pathway. Black font: mRNA. Red font: lncRNA. Red box: the up-regulated mRNAs in tumor tissues. Green box: the down-regulated mRNAs in tumor tissues. Light green box: mRNAs expressed in humans. Red line: co-expression. Note: This PI3K-Akt signaling map is derived from the KEGG online tool. [Minoru K, Miho F, Yoko S, Mari I, Mao T: KEGG: integrating viruses and cellular organisms. Nucleic Acids Res 2021, 49(D1):D545-D551]
